Ortholog: nuclear protein 2
KEGG ortholog K25793
Symbol: NUPR2, NUPR1L

Functional classification
* KEGG Orthology (KO) > Brite Hierarchies > Protein families: genetic information processing > Transcription factors
* Transcription factors > Eukaryotic type > Other transcription factors > NUPR

Genes in model organisms
* Homo sapiens (human): NUPR2
* Mus musculus (house mouse): Nupr2
* Rattus norvegicus (rat): Nupr2

References
* Lopez MB et al. Functional Characterization of Nupr1L, A Novel p53-Regulated Isoform of the High-Mobility Group (HMG)-Related Protumoral Protein Nupr1. J Cell Physiol 230:2936-50 (2015) PMID:25899918
